MIR186 (microRNA 186)
Signalling relations curated in SPIKE. Organism: Homo sapiens.

Downstream: MIR186 inhibits (-) FOXO1. Western blot [Myatt 2010, PMID 20028871]